N-acetylgalactosamine-4-sulfatase
EC 3.1.6.12
Class: Hydrolases > Acting on ester bonds > Sulfuric-ester hydrolases
Systematic name: N-acetyl-D-galactosamine-4-sulfate 4-sulfohydrolase
Also called: chondroitinsulfatase; chondroitinase; arylsulfatase B; acetylgalactosamine 4-sulfatase; N-acetylgalactosamine 4-sulfate sulfohydrolase

## Reaction
* Hydrolysis of the 4-sulfate groups of the N-acetyl-D-galactosamine 4-sulfate units of chondroitin sulfate and dermatan sulfate

## Reactions in KEGG
* G12336 + H2O <=> G13043 + Sulfate (R07823)

## Pathways
* Glycosaminoglycan degradation (map00531)
* Metabolic pathways (map01100)

## Comment
* Acts also on N-acetylglucosamine 4-sulfate.

## Orthologs
* arylsulfatase B (ARSB, K01135): human ARSB

## History
* EC 3.1.6.12 created 1984

## References
* Farooqui AA. The desulphation of hexosamine sulphates by arylsulphatase B. Experientia 32:1242-4 (1976) PMID:976430
* Gorham SD and Cantz M. Arylsulphatase B, an exo-sulphatase for chondroitin 4-sulphate tetrasaccharide. Hoppe Seylers Z Physiol Chem 359:1811-4 (1978) PMID:738706
* Tsuji M et al. The common identity of UDP-N-acetylgalactosamine 4-sulfatase, nitrocatechol sulfatase (arylsulfatase), and chondroitin 4-sulfatase. Biochim Biophys Acta 612:373-83 (1980) PMID:7370276
